Organism: Homo sapiens

Receptors in cell-cell communication lists:
- TIE1 (Tyrosine-protein kinase receptor Tie-1): listed by ConnectomeDB2025, ICELLNET v2; PMID 31474362

Ligand: LECT2
Protein name: Leukocyte cell-derived chemotaxin-2